NHP6A (SGD:S000006256)
GO-CAM causal activity model. Organism: Saccharomyces cerevisiae S288C.

Annotated activities:
- NHP6A has DNA binding, bending [direct assay: PMID 7721780]
- NHP6A has MutSalpha complex binding [direct assay: PMID 19843605]
- NHP6A acts in chromatin organization [direct assay: PMID 19683499]
- NHP6A acts in RNA polymerase III preinitiation complex assembly [direct assay: PMID 17178828]
- NHP6A acts in RNA polymerase II preinitiation complex assembly [direct assay: PMID 8946917]
- NHP6A acts in chromatin remodeling [genetic interaction: PMID 14739928]
- NHP6A acts in negative regulation of DNA binding (input MutSalpha complex) [direct assay: PMID 19843605]
- NHP6A acts in maintenance of transcriptional fidelity during transcription elongation by RNA polymerase III [direct assay: PMID 16407207]
- NHP6A has nucleosome binding [direct assay: PMID 11432837]
Other statements:
- NHP6A (located in nucleus) [direct assay: PMID 3169249]